C8x-C8y:*-S2a:C8y+N4y-C8y+N4y
KEGG reaction class RC02227 (atom-type changes at the reaction centre, the different atoms and the matched atoms)

Substrate-product pairs:
  Azathioprine / 1-Methyl-4-nitroimidazole

Reactions:
  Azathioprine <=> 6-Mercaptopurine + 1-Methyl-4-nitroimidazole (R08234)
